FixJ regulon
Caulobacter crescentus CB15, RegPrecise 3

Biological process: Oxidative stress response
Effector: Oxygen
Regulator family: LuxR
Regulator locus tag: CC0758
Regulog: FixJ - Caulobacterales
Regulator type: Transcription factor
Regulation mode: activator
Size: 1 genes in 1 operons
Method: comparative genomics reconstruction; positions are relative to the first gene's start codon

Regulated operons:
Operon fixK
  Sites: CTCAGCATCGCCGCCTAA at -116 (score 4.4); CTAAGGGACTCCCCTTAG at -102 (score 3.9); TTAGGCGCATGCCCCGAA at -73 (score 5.2)
  fixK (CC0752): Nitrogen fixation and oxygen response transcriptional regulator FixK, Crp family
